UIP3 (SGD:S000000075)
Organism: Saccharomyces cerevisiae S288C
Type: Gene Ontology causal activity model

Annotated activities:
- UIP3 has no recorded molecular function [GO_REF:0000015]
- UIP3 has no recorded biological process [GO_REF:0000015]
Other statements:
- UIP3 (located in fungal-type vacuole membrane) [PMID 26928762]
- UIP3 (located in nuclear envelope) [PMID 11056382]